Relations of Homo sapiens HMGN1P7 in Comparative Toxicogenomics Database, through Pathway Commons

HMGN1P7 is affected by butanal [PMID 26079696].